Relations of Homo sapiens lipoamide in Recon X, through Pathway Commons
The pairs below are inferred automatically from reactions and complexes. Any citations are for those, not for the pair itself.

lipoamide is produced from S(8)-succinyldihydrolipoamide [PMID 10676873]; dihydrolipoamide [PMID 15355973]; thiamine(1+) diphosphate(1-) [PMID 10676873].
lipoamide is used to produce S(6)-acetyldihydrolipoamide [PMID 2323578, 2748588, 18032470]; S(8)-(2-methylbutanoyl)dihydrolipoamide [PMID 11839747, 12387880, 15576032]; S(8)-(2-methylpropanoyl)dihydrolipoamide [PMID 11839747, 12387880, 15576032]; S(8)-(3-methylbutanoyl)dihydrolipoamide [PMID 11839747, 12387880, 15576032]; S(8)-glutaryldihydrolipoamide [PMID 10676873]; S(8)-succinyldihydrolipoamide [PMID 10676873]; dihydrolipoamide [PMID 15355973]; thiamine(1+) diphosphate(1-) [PMID 10676873].
lipoamide reacts with 2-oxoadipate(2-) [PMID 10676873]; 2-oxoglutarate(2-) [PMID 10676873]; 3-carboxy-1-hydroxypropylthiamine diphosphate [PMID 10676873]; 3-methyl-2-oxobutanoate [PMID 11839747, 12387880, 15576032]; 3-methyl-2-oxovalerate [PMID 11839747, 12387880, 15576032]; 4-methyl-2-oxopentanoate [PMID 11839747, 12387880, 15576032]; glycine [PMID 15355973]; pyruvate [PMID 2323578, 2748588, 18032470].